BMP Signaling in Endothelial Heterogeneity
The Role of BMP Signaling in Endothelial Heterogeneity. Orjin Han, et al. Front Cell Dev Biol. 2021;9:673396. PMC8255612, F1

Post-translational modification of BMP signaling components. (A) Conventional model of BMP signaling pathway. Upon BMP ligand binding, BMP type 1 receptor (BMPR1) is phosphorylated. Subsequently, R-SMADs, SMAD1/5/8, become phosphorylated and, together with SMAD4, localize into the nucleus to regulate gene transcription. This process can be inhibited by SMAD6. Additional post-translational modifications affect the signaling pathway in various ways: SMAD6 can regulate BMPR1 by facilitating its ubiquitination and subsequent degradation. Upon ubiquitination of SMAD6, SMAD6 loses its ability to inhibit the BMP signaling cascade, which ultimately leads to upregulation of the signaling pathway. When SMAD4 undergoes sumoylation, nuclear accumulation of the protein is enhanced. (B) N-glycosylation. N-glycans can bind to BMP ligands as well as to BMP type 2 receptors (BMPR2), enabling proper folding and binding of the proteins. (C) O-GlcNAcylation. In Drosophila, Sxc facilitates O-GlcNAcylation of Sax, the ortholog for human ALK2, resulting in the attenuation of the signaling pathway.

Text mining of the figure suggests these Homo sapiens genes: SMAD6, BMPR2, SMAD4
